Pathway: glycolysis
Organism: Escherichia coli (strain SMS-3-5 / SECEC)

Class: Carbohydrate degradation

Sub-pathway: D-glyceraldehyde 3-phosphate and glycerone phosphate from D-glucose
Step 2 of 4: Glucose-6-phosphate isomerase, gene pgi (EcSMS35_4486), UniProt B1LPI9, EC 5.3.1.9
  alpha-D-glucose 6-phosphate = beta-D-fructose 6-phosphate [RHEA:11816]
  Location: Cytoplasm
  Function: Catalyzes the reversible isomerization of glucose-6-phosphate to fructose-6-phosphate.
  Evidence for the pathway: by sequence model
Step 3 of 4: ATP-dependent 6-phosphofructokinase isozyme 1, gene pfkA (EcSMS35_4356), UniProt B1LNL9, EC 2.7.1.11
  beta-D-fructose 6-phosphate + ATP = beta-D-fructose 1,6-bisphosphate + ADP + H(+) [RHEA:16109]
  Cofactors: Mg(2+)
  Regulation: Allosterically activated by ADP and other diphosphonucleosides, and allosterically inhibited by phosphoenolpyruvate.
  Location: Cytoplasm
  Evidence for the pathway: by sequence model

Sub-pathway: D-glyceraldehyde 3-phosphate from glycerone phosphate
Step 1 of 1: Triosephosphate isomerase, gene tpiA (EcSMS35_4359), UniProt B1LNM2, EC 5.3.1.1
  D-glyceraldehyde 3-phosphate = dihydroxyacetone phosphate [RHEA:18585]
  Location: Cytoplasm
  Function: Involved in the gluconeogenesis. Catalyzes stereospecifically the conversion of dihydroxyacetone phosphate (DHAP) to D-glyceraldehyde-3-phosphate (G3P).
  Evidence for the pathway: by sequence model

Sub-pathway: pyruvate from D-glyceraldehyde 3-phosphate
Step 3 of 5: 2,3-bisphosphoglycerate-dependent phosphoglycerate mutase, gene gpmA (EcSMS35_0778), UniProt B1LM46, EC 5.4.2.11
  (2R)-2-phosphoglycerate = (2R)-3-phosphoglycerate [RHEA:15901]
  Evidence for the pathway: by sequence model
Step 3 of 5: Probable phosphoglycerate mutase GpmB, gene gpmB (EcSMS35_4947), UniProt B1LEK2, EC 5.4.2.-
  (2R)-2-phosphoglycerate = (2R)-3-phosphoglycerate [RHEA:15901]
  Evidence for the pathway: by sequence model
Step 4 of 5: Enolase, gene eno (EcSMS35_2917), UniProt B1LQB2, EC 4.2.1.11
  (2R)-2-phosphoglycerate = phosphoenolpyruvate + H2O [RHEA:10164]
  Cofactors: Mg(2+)
  Location: Cytoplasm. Secreted. Cell surface
  Function: Catalyzes the reversible conversion of 2-phosphoglycerate (2-PG) into phosphoenolpyruvate (PEP). It is essential for the degradation of carbohydrates via glycolysis.
  Evidence for the pathway: by sequence model
